A compound

Properties
* Formula: C23H32N2OS
* Exact mass: 384.2235
* Mol weight: 384.58

Classification
* Pesticides > Pesticides > Insecticides > Acaricides

This compound is Diafenthiuron.
KEGG compound C18781

Cross-references
* CAS: 80060-09-9
* PubChem: 124489455
* ChEBI: 39299
